PRB3 (Homo sapiens): relations recorded in Comparative Toxicogenomics Database
Gene-to-gene relations here were derived automatically, often by joining two papers through a shared chemical. They need not mean that one gene acts on the other.

PRB3 is affected by 17beta-estradiol [PMID 23019147, 31614463]; CGP 52608 [PMID 28238834]; Resveratrol [PMID 23557933]; benzo[a]pyrene [PMID 27901495]; hydralazine [PMID 17183730]; valproic acid [PMID 17183730].
PRB3 is in a complex with RORA.